Pathway figure: CWI Pathway: A Versatile Toolbox to Arrest Cell-Cycle Progression
Paper: The CWI Pathway: A Versatile Toolbox to Arrest Cell-Cycle Progression. Inma Quilis, et al. J Fungi (Basel). 2021 Dec;7(12):1041. PMC8704918, F2
Possible Homo sapiens genes, matched automatically to the figure's text: RNR3, MRC1, CCNC
Possible Mus musculus genes, matched automatically to the figure's text: Atr, Atm, Mrc1, Ccnc

Caption: Pkc1 and Slt2 connections with the DNA damage response. This scheme represents the possible roles of Pkc1 and Slt2 related to the response to genotoxic stress. Pkc1 participates in the optimal activation of the DNA integrity checkpoint upstream or downstream of the Mec1/Tel1 apical kinases. Mec1/Tel1, in turn, mediate phosphorylation of Pkc1 by Hrr25 kinase after DNA damage. This regulation is involved in the expression of the RNR3 gene. Pkc1 is also linked to nucleotide biosynthesis, by regulating the CTP synthetase. Slt2 is activated by genotoxic stress through the inactivation of phosphatase Msg5. Possible Slt2 effectors include: Swe1, which is important for bud morphogenesis and G2/M arrest, whose DNA-damage induced degradation depends on Slt2; Cyclin C, an inducer of programmed cell death responsible for the hypersensitivity of slt2 mutants to genotoxic treatments; Whi7, a Start repressor regulated by Slt2 whose overexpression suppresses the checkpoint mutation; and Mrc1, a DNA integrity checkpoint adaptor protein that is regulated by Slt2 to stop DNA replication under certain conditions. Although the details of most of these connections are unknown, a scenario is beginning to emerge in which Pkc1 and Slt2 are important players in the response to genotoxic stress.
